Relations of Homo sapiens DKK4 in Comparative Toxicogenomics Database, through Pathway Commons
Gene-to-gene relations here were derived automatically, often by joining two papers through a shared chemical. They need not mean that one gene acts on the other.

DKK4 has its expression controlled by CTNNB1 [PMID 17397822].
DKK4 has its state changed by AKR1C3 [PMID 21910479, 33491125]; AKR7A2 [PMID 21910479, 33491125]; ALB [PMID 11961005, 33491125]; ALOX5 [PMID 10698703, 33491125]; AOC3 [PMID 16081681, 33491125]; APP [PMID 12192006, 24276282, 33491125]; ATP7A [PMID 29058724, 33491125]; CAT [PMID 7491977, 9825118, 11297530, 11641398, 18930813, 19231354 and 7 more]; CSF2 [PMID 33491125, 37871686]; CYP1A1 [PMID 25061110, 33491125]; CYP1A2 [PMID 25061110, 33491125]; CYP2C9 [PMID 25061110, 33491125]; CYP2D6 [PMID 25061110, 33491125]; CYP2E1 [PMID 25061110, 33491125]; CYP3A4 [PMID 25061110, 33491125]; CYP4A11 [PMID 25061110, 33491125]; DCXR [PMID 28595002, 33491125]; GPX1 [PMID 8824885, 33491125]; HTN3 [PMID 18975018, 33491125]; IAPP [PMID 23793354, 33491125]; IFNG [PMID 24518246, 33491125]; IGF1 [PMID 22843358, 33491125]; IL13 [PMID 24518246, 33491125]; IL1B [PMID 10802230, 33491125]; INS [PMID 22031853, 33491125].
DKK4 has its state changed by NQO1 [PMID 9343371, 15044633, 33491125]; POR [PMID 20561902, 21215309, 25061110, 27558805, 29058724, 33491125]; PRDX1 [PMID 33491125]; PRKCD [PMID 25523949, 33491125]; PRNP [PMID 17112476, 33491125]; SIRT6 [PMID 33491125, 36356655]; SLC45A4 [PMID 29058724, 33491125]; SNCA [PMID 33491125]; SOD1 [PMID 8824885, 33491125]; SOD2 [PMID 10464329, 11297530, 12538496, 16162655, 16910777, 18930813 and 5 more]; TNF [PMID 7534305, 9374527, 10802230, 12723939, 19608869, 20978231 and 1 more]; VEGFA [PMID 31162603, 33491125].
DKK4 is affected by 2,3,7,8-tetrachlorodibenzodioxine [PMID 21632981]; 5-fluorouracil [PMID 16584549]; CGP 52608 [PMID 28238834]; aflatoxin B1 [PMID 21632981, 27153756]; amphotericin B [PMID 28534445]; benzo[a]pyrene [PMID 27901495]; bis(2-chloroethyl) sulfide [PMID 25102026]; calcitriol [PMID 20043299]; copper(II) sulfate [PMID 19549813]; cyclosporin A [PMID 21632981, 25562108]; deguelin [PMID 19861542]; ethylparaben [PMID 37690743]; hydrogen peroxide [PMID 33491125]; quercetin [PMID 21632981]; tamoxifen [PMID 15590111]; urethane [PMID 28818685]; valproic acid [PMID 25979313].
DKK4 is in a complex with RORA.